Text mining of the figure suggests these Homo sapiens genes: MAPK1, MAPK3, MAPK11, MAPK12, MAPK13, MAPK14, MAPK8, MAPK9, MAPK10, MAP3K1, PADI3, VIP, CPAMD8, KCNA3, MAPKAPK3, RTEL1, MAP2K3, TREH, DUSP4, ACAT1, MAT1A, MAP2K4

Caption: MAPK signaling pathway—plant. The enzymes marked in red boxes are associated with up-regulated genes, while those marked in green boxes are associated with down-regulated genes. The enzymes marked in blue boxes are related to both up-regulated and down-regulated genes
Paper: Transcriptome and Metabolome Analyses of Short-Term Responses of Populus talassica × Populus euphratica to Leaf Damage. Mengxu Su, et al. Int J Mol Sci. 2025 Jun;26(12). PMC12193316, F5
Pathway figure: MAPK signaling pathway—plant
